# The 4 TMS Multidrug Endosomal Transporter (MET) Family (TC 2.A.74)

Transporter Classification Database family. Class 2: Electrochemical Potential-driven Transporters; subclass 2.A: Porters (uniporters, symporters, antiporters). 17 transport systems.

2.A.74.1.1  Lysosomal mouse 4 TMS transporter protein, MTP, LAPTM4A (lysosomal protein transmembrane 4 alpha), LAPTM4α, of 233 aas and 4 TMSs, transports thymidine, uridine, both purine and pyrimidine nucleosides including adenosine, drugs, ionophores and steroids (Hogue et al. 1999; Li et al. 2010). LAPTM4alpha is targeted from the Golgi to late endosomes/lysosomes in a manner dependent on the E3 ubiquitin ligase Nedd4-1 and ESCRT proteins (Hirota et al. 2021).
  Example: MTP of Mus musculus [Animals]
  Substrates: adenosine, steroid, uridine, thymidine, nucleoside, ionophore, drug
  Protein: Laptm4a (Q60961) - Lysosomal-associated transmembrane protein 4A - Mus musculus (Mouse) - 4 TMS - Cell membrane / Multi-pass membrane protein
  PMIDs: 8621662, 18034455
  Pfam: PF03821

2.A.74.1.2  Lysosomal 4 TMS retanoic acid-inducible E3 protein. May play a special functional role during embryogenesis and in adult hematopoietic cells (Adra et al. 1996).
  Example: E3 protein of Mus musculus [Animals]
  Protein: Laptm5 (Q61168) - Lysosomal-associated transmembrane protein 5 - Mus musculus (Mouse) - 5 TMS - Lysosome membrane / Multi-pass membrane protein
  PMIDs: 8661146, 8839844, 15489334, 17947660
  Pfam: PF03821

2.A.74.1.3  Lysosomal-associated transmembrane protein 4-beta, LAPTM4B of 317 aas and 4 TMSs. Upregulated in many types of cancer cells, in part accounting for multidrug resistance. Associates with P-Glycoprotein (Li et al. 2010). May be able to flip lipids from the inner leaflet of the membrane to the outer leaflet, thereby promoting programmed cell death (Blom et al. 2015). This late endosomal protein controls amino acid transporter interactions (Zhou et al. 2018). The ceramide-mediated regulation of LAPTM4B depends on a sphingolipid interaction motif and an adjacent aspartate residue in the protein's third transmembrane (TMS3) helix. This facilitates the interaction between LAPTM4B and the amino acid transporter heavy chain 4F2hc, thereby controlling mTORC signaling (Zhou et al. 2018). LAPTM4B regulates ceramide-induced exosome release (Yuyama et al. 2020). (Exosomes are extracellular vesicles that mediate the transport of intracellular molecules, including neurodegenerative agents, and exogenously administrated ceramides, especially those consisting of long fatty acids, accelerate exosome production by neurons and neuroblastoma cells, inducing exosome secretion through LAPTM4B.) LAPTM4B regulates ceramide-induced exosome release (Yuyama et al. 2020) and regulates amino acid transport interactions (Zhou et al. 2018). For example, it recruits the LAT1-4F2hc Leu transporter to lysosomes (Milkereit et al. 2015). It may also facilitate late endosomal ceramide export to control cell death pathways (Blom et al. 2015). Serum LAPTM4B is a potential diagnostic and prognostic biomarker for breast cancer (Wang et al. 2022). It counteracts ferroptosis by suppressing the ubiquitin-proteasome degradation of SLC7A11 (TC# 2.A.3.8.18) in non-small cell lung cancer (Yan et al. 2024).
  Example: LAPTM4B of Homo sapiens [Animals]
  Substrates: ceramide, lipid, drug
  Protein: LAPTM4B (Q86VI4) - Lysosomal-associated transmembrane protein 4B - Homo sapiens (Human) - 4 TMS - Endomembrane system / Multi-pass membrane protein
  PMIDs: 12902989, 16303743, 11230166, 15489334, 18083107
  Pfam: PF03821

2.A.74.1.4  Lysosomal-associated transmembrane protein 5 (Lysosomal-associated multitransmembrane protein 5) (Retinoic acid-inducible E3 protein), LAPTM5, of 262 aas and 5 TMSs. It is transactivated by RUNX2 and involved in RANKL trafficking in osteoblastic cells (Geng et al. 2019). t is down regluated in human cancer cells (Nuylan et al. 2016).
  Example: LAPTM5 of Homo sapiens [Animals]
  Protein: LAPTM5 (Q13571) - Lysosomal-associated transmembrane protein 5 - Homo sapiens (Human) - 5 TMS - Lysosome membrane / Multi-pass membrane protein
  PMIDs: 8661146, 7788527, 15489334
  Pfam: PF03821

2.A.74.1.5  Tri- or tetraspanning orphan receptor (Complement C2 receptor inhibitor tri- or tetraspanning) (SmCRIT; Sm-TOR)
  Example: AnimalsTOR of Schistosoma mansoni
  Protein: TOR (C4QM85) - Tetraspanning orphan receptor - Schistosoma mansoni (Blood fluke) - 3 TMS - Cell membrane / Multi-pass membrane protein
  PMIDs: 19281639, 10366712
  Pfam: PF03821

2.A.74.1.6  Cartilage matrix protein of 672 aas, 4 N-terminal TMSs (Mtp domain) followed by a large hydrophilic domain with homology to many extracellular proteins in eukaryotes such as von Willebrand factor, integrins (TC# 8.A.54), YegL, TerY, etc.
  Example: Mtp domain-containing matrix protein of Chelonia mydas (Green sea-turtle) (Chelonia agassizi)
  Protein: M7BP63 - Cartilage matrix protein - Chelonia mydas (Green sea-turtle) - 2 TMS

2.A.74.1.7  Lysosomal-associated transmembrane protein 5 isoform X2 of 240 aas and 5 TM
  Example: UP of Rousettus aegyptiacus (Egyptian rousette)
  Protein: XP_015987553.1 - PREDICTED: lysosomal-associated transmembrane protein 5 isoform X2 - Rousettus aegyptiacus - 4 TMS

2.A.74.2.1  Uncharacterized protein of 165 aas and 4 TMSs TMSs 2-4 are homologous to TMSs 2-4 and 5-7 (the two 3 TMS repeats) in TC# 2.A.74.2.6.
  Example: UP of Drosophila melanogaster (Fruit fly)
  Protein: CG10311 (Q9VEW3) - CG10311, isoform A - Drosophila melanogaster (Fruit fly) - 4 TMS

2.A.74.2.2  Uncharacterized viral protein of 173 aas and 4 TMSs
  Example: UP of Triatoma matogrossensis
  Protein: E2J7G6 - Hypothetical viral protein - Triatoma matogrossensis - 4 TMS

2.A.74.2.3  Uncharacterized protein of 185 aas and 4 TMSs.
  Example: UP of Danaus plexippus (Monarch butterfly)
  Protein: G6DCT3 - Uncharacterized protein - Danaus plexippus (Monarch butterfly) - 4 TMS

2.A.74.2.4  Uncharacterized protein of 313 aas and 7 TMSs.
  Example: UP of Branchiostoma floridae (Florida lancelet) (Amphioxus)
  Protein: C3XPI6 - Uncharacterized protein - Branchiostoma floridae (Florida lancelet) - 7 TMS

2.A.74.2.5  Uncharacterized protein of 301 aas and 7 TMSs. Either TMSs 1-3 are homologous to TMSs 4-6, and TMS 7 is an extra one, or TMSs 2-4 are homologous to 5-7 and TMS1 is the extra one. Maybe both are true!
  Example: UP of Branchiostoma floridae (Florida lancelet) (Amphioxus)
  Protein: C3XY96 - Putative uncharacterized protein - Branchiostoma floridae (Florida lancelet) - 7 TMS

2.A.74.2.6  Uncharacterized protein of 404 aas and 6 clear peaks of hydrophobicity plus one or two small peaks preceding each set of homologous 3 TMSs. The two repeats of 3 large TMSs are homologous to TMSs 2-4 in the 4 TMS homologue, TC# 2.A.74.2.1.
  Example: UP of Branchiostoma floridae (Florida lancelet) (Amphioxus)
  Protein: C3XY94 - Putative uncharacterized protein - Branchiostoma floridae (Florida lancelet) - 7 TMS

2.A.74.2.7  Uncharacterized protein of 161 aas and 4 TMSs.
  Example: UP of Branchiostoma floridae (Florida lancelet) (Amphioxus)
  Protein: LOC118431075 (C3XY89) - Putative uncharacterized protein - Branchiostoma floridae (Florida lancelet) - 4 TMS

2.A.74.2.8  Uncharacterized protein of 551 aas and 12 TMSs in a 6 + 3 + 3 TMS arrangement.
  Example: UP of Branchiostoma floridae (Florida lancelet) (Amphioxus)
  Protein: C3XYE5 - Putative uncharacterized protein - Branchiostoma floridae (Florida lancelet) - 12 TMS

2.A.74.2.9  Uncharacterized protein of 299 aas and 4 N-terminal TMSs
  Example: UP of Harpegnathos saltator (Jerdon's jumping ant)
  Protein: E2B9N7 - Putative uncharacterized protein - Harpegnathos saltator (Jerdon's jumping ant) - 4 TMS

2.A.74.2.10  Uncharacterized protein of 196 aas and 4 TMSs.
  Example: UP of Drosophila melanogaster (Fruit fly)
  Protein: CG14151 (Q9VTA1) - CG14151-PA - Drosophila melanogaster (Fruit fly) - 4 TMS